Pyruvate fermentation to lactate in Plasmodium berghei

Class: Fermentation

Sub-pathway: (S)-lactate from pyruvate
Step 1 of 1: L-lactate dehydrogenase, UniProt P84793, EC 1.1.1.27
  (S)-lactate + NAD(+) = pyruvate + NADH + H(+) [RHEA:23444]
